Reaction: NADH (MNXM10) + (S)-(-)-citronellal (MNXM6560) = (1S,2S,4S)-dihydrocarveol (MNXM4908) + NAD(+) (MNXM8)
Not balanced or not checked.
Compounds:
- NADH (MNXM10; chebi:57945), C21H27N7O14P2, charge -2, SMILES NC(=O)C1=CN([C@@H]2O[C@H](COP(=O)([O-])OP(=O)([O-])OC[C@H]3O[C@@H](N4C=NC5=C4N=CN=C5N)[C@H](O)[C@@H]3O)[C@@H](O)[C@H]2O)C=CC1
- (S)-(-)-citronellal (MNXM6560; chebi:368), C10H18O, charge 0, SMILES CC(C)=CCC[C@H](C)CC=O
- (1S,2S,4S)-dihydrocarveol (MNXM4908; chebi:50235), C10H18O, charge 0, SMILES C=C(C)[C@H]1CC[C@H](C)[C@@H](O)C1
- NAD(+) (MNXM8; chebi:57540), C21H26N7O14P2, charge -1, SMILES NC(=O)C1=CC=C[N+]([C@@H]2O[C@H](COP(=O)([O-])OP(=O)([O-])OC[C@H]3O[C@@H](N4C=NC5=C4N=CN=C5N)[C@H](O)[C@@H]3O)[C@@H](O)[C@H]2O)=C1

The same reaction in each source database:
- ModelSEED: NAD + H+ + (1S,2S,4S)-Dihydrocarveol = NADH + (S)-(-)-Citronellal

Names: alcohol dehydrogenase [NAD(P)+]; ALCOHOL-DEHYDROGENASE-NADP+-RXN.c.metaexp.CPD-10026_CPD-7986_NAD_NADH; alcohol dehydrogenase [NAD(P)]; alcohol:NAD(P)+ oxidoreductase; aldehyde reductase (NADPH/NADH); retinal reductase; alcohol dehydrogenase [NAD(P)(+)]
EC numbers: 1.1.1.71 (alcohol dehydrogenase [NAD(P)(+)])
Source identifiers: ModelSEED rxn35757
MetaNetX MNXR181093
